SynGO synapse annotation of Atp6v1g2
GO-CAM causal activity model. Organism: Rattus norvegicus.
Rationale: This annotation is part of a systematic annotation of all synaptic vesicle V-ATPases. Rationale: The luminal V-ATPase is known to be present in the membrane of synaptic vesicles where it drives the import of neurotransmitter molecules via a range of antiporter protein complexes (PMID:28383767). The mammalian V-ATPases consists of a peripheral V1 domain and an integral V0 domain (PMID: 16524922). Two-step differential centrifugation and a high-affinity effector protein SidK was used to purify mammalian V-ATPase subunit homologs from synaptic vesicles of rat brain. SDS-PAGE was used to isolate V-ATPase subunits (Fig1B and S1A) and was subjected to mass spectrometry for subunit identification (Fig1C and S1B). Cryogenic Electron Microscopy was used to yield 3D atomic maps of the V-ATPase V1 (Fig 1D, 2A, S5 and S7) and V0 subunits (Fig3A) and demonstrates that ATP6V1G2 is part of the V1 domain of mammalian V-ATPase. - Based on the constructed 3D cryogenic electron microscopic model , the "extrinsic component of ... membrane" term was chosen.. Experimental description: Membranes enriched for synaptic vesicles were collected from adult Norwegian rat brains. SidK1-278-3xFLAG solution applied to agarose beads and centrifuged. The flow through was then subjected to SDS-PAGE, mass spectropmetry and cryoEM.
Gene products: Atp6v1g2

Annotated activities:
1. activity of Atp6v1g2 [cell fractionation, electron microscopy, mass spectrometry, qualitative western immunoblotting: PMID 32165585]
   occurs in: extrinsic component of synaptic vesicle membrane [PMID 32165585]